3-indoleacetaldoxime hydro-lyase
KEGG reaction R04093

[Equation]
Indole-3-acetaldehyde oxime <=> 3-Indoleacetonitrile + H2O

[Compounds]
H2O (C00001, H2O)
Indole-3-acetaldehyde oxime (C02937, C10H10N2O)
3-Indoleacetonitrile (C02938, C10H8N2)

[Substrate-product pairs]
Indole-3-acetaldehyde oxime / 3-Indoleacetonitrile (RC01076)

[Pathways]
Tryptophan metabolism (map00380)
Metabolic pathways (map01100)

[Enzymes]
4.99.1.7 Transferred to (EC 4.8.1.3)

[Orthologs]
indoleacetaldoxime dehydratase (CYP71A13, K11868): Arabidopsis CYP71A18, CYP71A12, CYP71A13

[Cross-references]
RHEA: 23159
